Pathway figure: Regulatory map of msaABCR (MsaB), sigB, and sarZ in the oxidative stress defense system
Paper: The msaABCR Operon Regulates the Response to Oxidative Stress in Staphylococcus aureus. Shanti Pandey, et al. J Bacteriol. 2019 Nov 1;201(21):e00417-19. PMC6779459, F12

Caption: Regulatory map of msaABCR (MsaB), sigB, and sarZ in the oxidative stress defense system. MsaB positively activates transcription of the STX biosynthetic operon crtOPQMN and ohr gene. In addition, MsaB also activates the expression of sigB, which is a positive transcriptional regulator of crtOPQMN expression, and the regulation of the two genes appears to be mutually epistatic. On the other hand, MsaB represses sarZ, which in turn also represses the ohr gene. The oxidative sensing pathway by MsaB and the coordinated expression of genes remain to be elucidated. At this time, although we do not know whether SigB and SarZ directly regulate MsaB, the increased transcription of msaB in the sarZ and sigB mutants indicates the possibility of interplay between these regulators and MsaB.
